Curated chemical-gene interactions, Comparative Toxicogenomics Database
Organism: Macaca fascicularis

The compound results in increased activity of protein:
- GLP1R (PMID 39395609)

Interactions in context:
- [the compound results in increased activity of GLP1R protein] which results in increased abundance of Cyclic AMP (PMID 39395609)

Compound: danuglipron (MeSH C000731016)
